Nitrilotriacetate (an/aerobic) degradation pathway (EAWAG Biocatalysis/Biodegradation Database)

This pathway is contributed by Guang Yao, University of Minnesota.
Nitrilotriacetate (NTA) is an aminotricarboxylic acid which generally binds bivalent metal ions in a ratio of 1:1. As an important industrial chelating agent, NTA has been widely used for various radionuclide processing and decontamination procedures, such as textile, paper and pulp processing and water treatment. The extensive use of NTA has led to considerable concern about the potential of NTA to resolubilize and mobilize heavy metals from sediments and activated sludge, which would result in a contamination of drinking water with metal-NTA complexes.
Fortunately, NTA is relatively easy to degrade. Many microorganisms, either in aerobic environments or under anaerobic or severely oxygen-limited conditions, can use NTA as sole source of carbon, nitrogen and energy. NTA biodegradation is initialized by nitrilotriacetate monooxygenase (aerobic) (Xu et al., 1997) or nitrilotriacetate dehydrogenase (anaerobic) (Jenal-Wanner and Egli, 1993), both of which hydroxylate NTA at an alpha-carbon atom and spontaneously form iminodiacetate (IDA) and glyoxylate. The nitrilotriacetate monooxygenase activity requires two component proteins, component A and B. Component A is an NTA monooxygenase which uses FMNH2 and O2 to oxidize NTA; component B is an NADH:FMN oxidoreductase that provides FMNH2 for NTA oxidization by using NADH to reduce FMN to FMNH2. In the follwing step, IDA is further converted to glycine and glyoxylate by iminodiacetate dehydrogenase.
Organisms known to start this pathway: Chelatobacter heintzii ATCC 29600; Proteobacteria gamma subclass.

Reactions in order from the starting compound:
1. nitrilotriacetate monooxygenase (EC 1.14.14.10): Nitrilotriacetate + FMNH2 + H+ + O2 => Iminodiacetate + Glyoxylate + FMN + H2O; rule bt0063: tertiary Amine to secondary Amine + Aldehyde or Ketone; reference: Xu Y, Mortimer MW, Fisher TS, Kahn ML, Brockman FJ, Xun L. J Bacteriol (1997) 179(4): 1112-6.
2. nitrilotriacetate dehydrogenase (EC 1.5.99.-): Nitrilotriacetate + OH- => Glyoxylate + Iminodiacetate + H+ + 2e-; rule bt0063: tertiary Amine to secondary Amine + Aldehyde or Ketone; reference: Jenal-Wanner U, Egli T. Appl Environ Microbiol (1993) 59(10): 3350-9.
3. iminodiacetate dehydrogenase (EC 1.5.-.-): Iminodiacetate + OH- => Glyoxylate + Glycine + H+ + 2e-; rule bt0063: secondary Amine to Amine + Aldehyde or Ketone; reference: Uetz, T., & Egli, T. (1993). Biodegradation, 3, 423-434.

Text map:
               Nitrilotriacetate                    Nitrilotriacetate
       Chelatobacter heintzii ATCC 29600      Proteobacteria gamma subclass
                       |                                    |
     nitrilotriacetate |                                    | nitrilotriacetate
         monooxygenase |                                    | dehydrogenase
                       |                                    |
                       |                                    |
                       +----------------+   +---------------+
                                        |   |
                                        v   v
                        Iminodiacetate    +     Glyoxylate
                               |                     |
                iminodiacetate |                     |
                 dehydrogenase |                     |
                               |                     |
                               |                     |
                               v                     v
                       Glycine + Glyoxylate---->Intermediary
                          |                   Metabolism (KEGG)
                          |
                          |
                          |
                          |
                          v
                     Intermediary
                   Metabolism (KEGG)